MNXR113355: geranyl-diphosphate diphosphate-lyase (cyclizing; tricyclene-forming)

Reaction: (2E)-geranyl diphosphate = diphosphate + tricyclene
Mass and charge balanced.
Compounds:
- (2E)-geranyl diphosphate (MNXM100; chebi:58057), C10H17O7P2, charge -3, SMILES CC(C)=CCC/C(C)=C/COP(=O)([O-])OP(=O)([O-])[O-]
- diphosphate (MNXM11; chebi:33019), HO7P2, charge -3, SMILES [H]OP(=O)([O-])OP(=O)([O-])[O-]
- tricyclene (MNXM5964; chebi:64266), C10H16, charge 0, SMILES CC1(C)C2CC3C(C2)C31C
EC numbers: 4.2.3.105 (tricyclene synthase)

The same reaction in each source database:
- KEGG R09961 (geranyl-diphosphate diphosphate-lyase (cyclizing; tricyclene-forming)): Geranyl diphosphate <=> Tricyclene + Diphosphate
- MetaCyc RXN-5121: geranyl diphosphate => tricyclene + diphosphate
- Rhea 32687: (2E)-geranyl diphosphate = tricyclene + diphosphate
- ModelSEED rxn16808 (geranyl-diphosphate diphosphate-lyase (cyclizing; tricyclene-forming); R09961; geranyl-diphosphate diphosphate-lyase (cyclizing; tricyclene synthase; tricyclene-forming)): Geranyldiphosphate = PPi + H+ + Tricyclene
